Pyrimethamine
Homo sapiens, Comparative Toxicogenomics Database, MeSH D011739

Pyrimethamine results in increased activity of protein:
- CASP8, CASP9, CTSB (PMID 18593930)
- CASP3, CASP7 (PMID 22700542)

Pyrimethamine results in decreased activity of protein:
- SLC47A1, SLC47A2 (PMID 32305507)
- CYP2C9 (PMID 11124226)
- GSTP1 (PMID 11807801)
- SLC46A1 (PMID 19762432)

Pyrimethamine results in increased expression of mRNA:
- FOS (PMID 12730611)

Pyrimethamine results in increased phosphorylation of protein:
- H2AX (PMID 19435820)

Pyrimethamine binds to protein:
- HEXB (PMID 21265544)

Pyrimethamine affects the expression of mRNA:
- HLA-G (PMID 25811541)

Pyrimethamine results in decreased expression of mRNA:
- SOCS3 (PMID 34953855)

Interactions in context:
- Leucovorin inhibits the reaction [Pyrimethamine inhibits the reaction [Oncostatin M results in increased expression of BCL6 mRNA]] (PMID 34953855)
- Pyrimethamine inhibits the reaction [Oncostatin M results in increased expression of BCL6 mRNA] (PMID 34953855)
- Palmitic Acid promotes the reaction [Pyrimethamine results in increased activity of CASP3 protein] (PMID 22700542)
- [Pyrimethamine co-treated with Temozolomide] results in increased cleavage of CASP3 protein (PMID 19435820)
- Palmitic Acid promotes the reaction [Pyrimethamine results in increased activity of CASP7 protein] (PMID 22700542)
- Pyrimethamine binds to and results in increased stability of DHFR protein (PMID 34953855)
- Pyrimethamine results in increased expression of and affects the activity of DHFR protein (PMID 34953855)
- Pyrimethamine inhibits the reaction [GSTP1 protein affects the metabolism of and results in decreased activity of Ethacrynic Acid] (PMID 11807801)
- [Pyrimethamine co-treated with Ionomycin co-treated with Tetradecanoylphorbol Acetate] results in decreased expression of IL2 mRNA (PMID 29594315)
- [Sulfadiazine co-treated with Pyrimethamine] results in decreased expression of IL6 protein (PMID 37722575)
- Pyrimethamine inhibits the reaction [SLC22A1 protein results in increased uptake of 1-Methyl-4-phenylpyridinium] (PMID 27504015)
- Pyrimethamine inhibits the reaction [SLC22A2 protein results in increased uptake of 1-Methyl-4-phenylpyridinium] (PMID 27504015)
- Pyrimethamine analog inhibits the reaction [SLC47A1 protein results in increased uptake of 1-Methyl-4-phenylpyridinium] (PMID 22419765)
- Pyrimethamine inhibits the reaction [SLC47A1 protein results in increased uptake of 1-Methyl-4-phenylpyridinium] (PMID 22419765)
- Pyrimethamine inhibits the reaction [SLC47A1 protein results in increased uptake of Metformin] (PMID 22419765)
- Pyrimethamine inhibits the reaction [SLC47A1 protein results in increased uptake of Tetraethylammonium] (PMID 32305507)
- Pyrimethamine analog inhibits the reaction [SLC47A2 protein results in increased uptake of 1-Methyl-4-phenylpyridinium] (PMID 22419765)
- Pyrimethamine inhibits the reaction [SLC47A2 protein results in increased uptake of 1-Methyl-4-phenylpyridinium] (PMID 22419765)
- Pyrimethamine inhibits the reaction [SLC47A2 protein results in increased uptake of Tetraethylammonium] (PMID 32305507)
- Pyrimethamine inhibits the reaction [SLCO1A2 protein results in increased uptake of estrone sulfate] (PMID 27504015)
- Leucovorin inhibits the reaction [Pyrimethamine results in decreased expression of SOCS3 mRNA] (PMID 34953855)

Effects on cell and tissue processes:
- Leucovorin inhibits the reaction [[Temozolomide co-treated with Pyrimethamine] results in increased apoptotic process], in Skin, Cell Line, Tumor (PMID 19435820)
- [Pyrimethamine co-treated with Temozolomide] results in increased apoptotic process, in Skin, Cell Line, Tumor (PMID 19435820)
- Pyrimethamine results in increased apoptotic process (PMID 17674358)
- Pyrimethamine results in increased apoptotic process, in Skin, Cell Line, Tumor (PMID 18593930)
- Pyrimethamine affects ATP metabolic process, in Fibroblasts, Cell Line, Tumor (PMID 34953855)
- [Pyrimethamine affects ATP metabolic process] which results in decreased abundance of Adenosine Triphosphate, in Fibroblasts, Cell Line, Tumor (PMID 34953855)
- [Pyrimethamine co-treated with Temozolomide] results in decreased cell cycle, in Skin, Cell Line, Tumor (PMID 19435820)
- Pyrimethamine results in decreased cell cycle, in Skin, Cell Line, Tumor (PMID 18593930)
- Pyrimethamine promotes the reaction [Temozolomide results in increased cell death], in Skin, Cell Line, Tumor (PMID 19435820)
- [Pyrimethamine co-treated with Temozolomide] results in decreased cell population proliferation, in Skin, Cell Line, Tumor (PMID 19435820)
- [Pyrimethamine co-treated with Temozolomide] results in decreased cell population proliferation, in Neuroglia, Cell Line, Tumor (PMID 19435820)
- Pyrimethamine promotes the reaction [Temozolomide results in decreased cell population proliferation], in Skin, Cell Line, Tumor (PMID 19435820)
- Leucovorin inhibits the reaction [Pyrimethamine results in decreased cellular metabolic process], in Breast, Cell Line, Tumor (PMID 34953855)
- Pyrimethamine results in decreased cellular metabolic process, in Breast, Cell Line, Tumor (PMID 34953855)
- Thymidine inhibits the reaction [Pyrimethamine results in decreased cellular metabolic process], in Breast, Cell Line, Tumor (PMID 34953855)
- [Pyrimethamine co-treated with Temozolomide] results in increased DNA catabolic process, in Skin, Cell Line, Tumor (PMID 19435820)
- Pyrimethamine affects nucleotide metabolic process, in Breast, Cell Line, Tumor (PMID 34953855)
- [Pyrimethamine affects nucleotide metabolic process] which results in decreased abundance of Adenosine Diphosphate, in Breast, Cell Line, Tumor (PMID 34953855)
- [Pyrimethamine affects nucleotide metabolic process] which results in decreased abundance of Cytidine Diphosphate, in Breast, Cell Line, Tumor (PMID 34953855)
- [Pyrimethamine affects nucleotide metabolic process] which results in decreased abundance of Guanosine Diphosphate, in Breast, Cell Line, Tumor (PMID 34953855)
- [Pyrimethamine affects nucleotide metabolic process] which results in decreased abundance of Inosine, in Breast, Cell Line, Tumor (PMID 34953855)
- [Pyrimethamine affects nucleotide metabolic process] which results in increased abundance of 2'-deoxyuridylic acid, in Breast, Cell Line, Tumor (PMID 34953855)
- [Pyrimethamine affects nucleotide metabolic process] which results in increased abundance of AICA ribonucleotide, in Breast, Cell Line, Tumor (PMID 34953855)
- [Pyrimethamine affects nucleotide metabolic process] which results in increased abundance of glycinamide ribonucleotide, in Breast, Cell Line, Tumor (PMID 34953855)
- Pyrimethamine affects regulation of mitochondrial membrane potential, in Skin, Cell Line, Tumor (PMID 18593930)
- [Pyrimethamine co-treated with Sulfadoxine] results in decreased regulation of organ growth, in Spleen (PMID 17674358)
- [Pyrimethamine co-treated with Sulfadoxine] results in decreased regulation of organ growth, in Lymph Nodes (PMID 17674358)
- Pyrimethamine affects xenobiotic transport, in MCF-7 Cells (PMID 34953865)
- Pyrimethamine affects xenobiotic transport, in Breast, Cell Line, Tumor (PMID 34953865)
- [Pyrimethamine affects xenobiotic transport] which affects the import of Biguanides, in MCF-7 Cells (PMID 34953865)
- [Pyrimethamine affects xenobiotic transport] which affects the import of Biguanides, in Breast, Cell Line, Tumor (PMID 34953865)
